iCstr1054FB23 (BioModels MODEL2304270001): Biosynthesis of various plant secondary metabolites
Organism: Corynebacterium striatum
2 reactions and 3 genes.

1. Methionine adenosyltransferase (METAT), EC 2.5.1.6
   ATP + H2O + L-Methionine -> S-Adenosyl-L-methionine + Phosphate + Diphosphate  (default)
   Genes: I6I11_02115
   Rhea 21080, 21081; KEGG R00177; MetaNetX MNXR101407

2. Tryptophan synthase (indoleglycerol phosphate) (TRPS3), EC 4.1.2.8, 4.2.1.20
   C'-(3-Indolyl)-glycerol 3-phosphate -> Glyceraldehyde 3-phosphate + Indole  (default)
   Genes: I6I11_09010 or (I6I11_09010 and I6I11_09015)
   Rhea 14081, 14082; KEGG R02340; MetaNetX MNXR99889